MNXR162300: Polyphosphate kinase PolyP synthesis

Reaction: Polyphosphate 50 + 47 ADP = triphosphate + 47 ATP
Not balanced or not checked.

The same reaction in each source database:
- BiGG PPK50r (Polyphosphate kinase PolyP synthesis): 47 ADP C10H12N5O10P2 + Polyphosphate 50 = 47 ATP C10H12N5O13P3 + Inorganic triphosphate
